cyclohexyl-isocyanide hydratase
Rhea reaction RHEA:18197

Enzyme classification: EC 4.2.1.103, cyclohexyl-isocyanide hydratase
Equation: N-cyclohexylformamide = cyclohexyl isocyanide + H2O
Participants:
- N-cyclohexylformamide: CHEBI:17945; formula C7H13NO, charge 0; SMILES O=CNC1CCCCC1
- cyclohexyl isocyanide: CHEBI:17966; formula C7H11N, charge 0; SMILES [C-]#[N+]C1CCCCC1
- H2O [water]: CHEBI:15377; formula H2O, charge 0; SMILES O
Reaction SMILES (left to right): [H]C(=O)NC1CCCCC1>>[C-]#[N+]C1CCCCC1.[H]O[H]
Status: approved, chemically balanced.
Gene Ontology function: GO:0050549 cyclohexyl-isocyanide hydratase activity
Cross-references: MetaCyc 4.2.1.103-RXN; KEGG R05771

Enzymes curated in Swiss-Prot (1 proteins, 1 organisms):
- Pseudomonas putida (Arthrobacter siderocapsulatus): inhA, Isonitrile hydratase (Q8G9F9; experimental; PMID:11306561, PMID:12244065)

Literature: PMID:12244065, PMID:11306561
